hesperetin
organism not stated, Comparative Toxicogenomics Database, MeSH C013015

Hesperetin results in decreased activity of protein:
- AKR1C3 (PMID 37666442)
- TRPM3 (PMID 25361167)

Interactions in context:
- hesperetin inhibits the reaction [Tetrachlorodibenzodioxin results in increased activity of AHR protein] (PMID 14646185)
- hesperetin inhibits the reaction [SLCO2B1 protein results in increased uptake of estrone sulfate] (PMID 23794501)
